1-oleoyl-2-palmitoyl-glycerol (cpd35224) in ModelSEED biochemistry

formula C37H70O5, charge 0, mass 594.957; SMILES CCCCCCCC/C=C\CCCCCCCC(=O)OC[C@H](CO)OC(=O)CCCCCCCCCCCCCCC; InChIKey DOZKMFVMCATMEH-OZKTZCCCSA-N

Synonyms: (2S)-2-(hexadecanoyloxy)-3-hydroxypropyl (9Z)-octadec-9-enoate; 1-(9Z-octadecenoyl)-2-hexadecanoyl-sn-glycerol; 1-O-oleoyl-2-O-palmitoyl-sn-glycerol; 1-oleoyl-2-palmitoyl-sn-glycerol; DG (18:1(9Z)/16:0/0:0)

MetaCyc CPD-17272; ChEBI 75447

Formed in:
- O2 + 2 H+ + 2 Reduced-ferredoxins + 1-stearoyl-2-palmitoyl-glycerol <=> 2 H2O + 2 Oxidized-ferredoxins + 1-oleoyl-2-palmitoyl-glycerol (rxn47787)
Consumed in:
- UDP-D-galactopyranose + 1-oleoyl-2-palmitoyl-glycerol <=> UDP + H+ + 1-(9Z-octadecenoyl)-2-hexadecanoyl-3-O-beta-D-galactosyl-sn-glycerol (rxn44722, EC 2.4.1.46)
- ATP + 1-oleoyl-2-palmitoyl-glycerol <=> ADP + H+ + 1-(9Z-octadecenoyl)-2-hexadecanoyl-sn-glycero-3-phosphate (rxn51728)